Left side:
- (2R)-ethylmalonyl-CoA [(R)-ethylmalonyl-CoA(5−)]: CHEBI:85316; formula C26H37N7O19P3S, charge -5; SMILES CC[C@H](C(=O)[O-])C(=O)SCCNC(=O)CCNC(=O)[C@H](O)C(C)(C)COP(=O)([O-])OP(=O)([O-])OC[C@H]1O[C@@H](n2cnc3c(N)ncnc32)[C@H](O)[C@@H]1OP(=O)([O-])[O-]
Right side:
- (2S)-ethylmalonyl-CoA [(S)-ethylmalonyl-CoA(5−)]: CHEBI:60909; formula C26H37N7O19P3S, charge -5; SMILES CC[C@@H](C(=O)[O-])C(=O)SCCNC(=O)CCNC(=O)[C@H](O)C(C)(C)COP(=O)([O-])OP(=O)([O-])OC[C@H]1O[C@@H](n2cnc3c(N)ncnc32)[C@H](O)[C@@H]1OP(=O)([O-])[O-]
Reaction SMILES (left to right): CC[C@H](C(=O)[O-])C(=O)SCCNC(=O)CCNC(=O)[C@H](O)C(C)(C)COP(=O)([O-])OP(=O)([O-])OC[C@H]1O[C@@H](N2C=NC3=C2N=CN=C3N)[C@H](O)[C@@H]1OP(=O)([O-])[O-]>>CC[C@@H](C(=O)[O-])C(=O)SCCNC(=O)CCNC(=O)[C@H](O)C(C)(C)COP(=O)([O-])OP(=O)([O-])OC[C@H]1O[C@@H](N2C=NC3=C2N=CN=C3N)[C@H](O)[C@@H]1OP(=O)([O-])[O-]
Status: approved, chemically balanced.

Enzymes curated in Swiss-Prot (1 proteins, 1 organisms):
- Cereibacter sphaeroides (strain ATCC 17023 / DSM 158 / JCM 6121 / CCUG 31486 / LMG 2827 / NBRC 12203 / NCIMB 8253 / ATH 2.4.1.) (Rhodobacter sphaeroides): epi, Ethylmalonyl-CoA/methylmalonyl-CoA epimerase (Q3IZP4; physiological direction right-to-left; experimental; PMID:18819910)

Literature: PMID:22803641, PMID:18819910

These participants make up RHEA:59728: (2R)-ethylmalonyl-CoA = (2S)-ethylmalonyl-CoA
Cross-references: MetaCyc RXN-16391; KEGG R09979
